MNXR131399: reaction in the MetaNetX namespace

Reaction: 7-Benzylguanosine monophosphate (MNXM166666) + tryptamine (MNXM806) = [2-(3-Indolyl)-1-ethyl]phosphoramidic acid 5'-(7-benzylguanosyl) ester (MNXM166733) + H2O (WATER)
Not balanced or not checked.
EC numbers: 3

The same reaction in each source database:
- SABIO-RK 12595: H2O + [2-(3-Indolyl)-1-ethyl]phosphoramidic acid 5'-(7-benzylguanosyl) ester = Tryptamine + 7-Benzylguanosine monophosphate
